Pathway figure: Motor axons release Agrin and ACh
Paper: The Role of MuSK in Synapse Formation and Neuromuscular Disease. Steven J. Burden, et al. Cold Spring Harb Perspect Biol. 2013 May;5(5):a009167. PMC3632064, F3
Possible Homo sapiens genes, matched automatically to the figure's text: LRP4, MUSK, CRKL, CRK, DOK7

Caption: Motor axons release Agrin and ACh. Agrin binds to Lrp4, which stimulates association between Lrp4 and MuSK and MuSK phosphorylation. Once phosphorylated in the juxtamembrane region, MuSK recruits Dok-7, which forms a dimer and stabilizes a dimer of MuSK. Tyrosine phosphorylation of Dok-7 stimulates recruitment of Crk/Crk-L, which activates a poorly understood signaling pathway that leads to the anchoring of Rapsyn and AChRs at sites where MuSK is activated.
